McCullough protocol: Base spike detoxification
Risk stratification for future cardiac arrest after COVID-19 vaccination. Peter A McCullough, et al. World J Cardiol. 2025 Feb 26;17(2). PMC11886387, F3

McCullough protocol: Base spike detoxification. A: Dissolution of spike protein-induced thrombus. Nattokinase directly degrades fibrinolysis-resistant fibrin (from spike protein), and bromelain upregulates fibrinolysis; B: Inhibition of spike protein via ACE2 receptors. Bromelain and curcumin block the ACE2 receptor, preventing spike protein from binding; C: Proteolytic degradation of spike protein. Nattokinase and bromelain degrade spike proteins, rendering them inactive; D: Attenuation of spike protein-induced inflammation. Bromelain and curcumin downregulate the nuclear factor kappa B signaling pathway induced by spike protein, leading to the suppression of inflammatory molecules; E: Base spike detoxification treatment protocol. The full treatment regimen and the addition of other compounds based on clinical indication are illustrated. TPA: Tissue plasminogen activator; PAI-1: Plasminogen activator inhibitor-1; ACE2: Angiotensin converting enzyme-2; NF-kB: Nuclear factor kappa B; S1/S2: Spike protein subunits S1/S2; TLR4: Toll-like receptor 4. Citation: Hulscher N, Procter BC, Wynn C, McCullough PA. Clinical Approach to Post-acute Sequelae After COVID-19 Infection and Vaccination. Cureus 2023; 15(11): e49204 Copyright ©The Author(s) 2023. Published by Springer Nature[25] (Supplementary material)

Candidate Homo sapiens genes, from OCR of the figure and alias matching: PLG, ACE2, TLR4
